Golgi apparatus;Nuclear speckles
Organism: Homo sapiens
Source: HPA subcellular, additional location

Members (2):
1. EPHA2, TSC22D3